Candidate Homo sapiens genes, from OCR of the figure and alias matching: WASF2, ADCY10, VEGFA

Caption: (A) For normal vascular remodeling to proceed, RA is required for maintenance of the yolk sac endoderm, the site of production of multiple growth factors such as VEGF-A, IHH and bFGF. These factors act on the underlying mesoderm to promote endothelial cell migration via association of FAK with paxillin, FAK phosphorylation (Tyr397), and activation of Rac1 and its downsteam effector WAVE2. In the absence of RA signaling (B), decreased production of VEGF-A, IHH, and bFGF results due to loss of endoderm integrity. As a consequence, the association of FAK and paxillin is disrupted, activation of FAK and Rac1 is diminished, there is loss of WAVE2 expression, and increased activation of RhoA. The altered activation states of these signaling proteins result in increased vinculin-containing focal adhesion sites throughout the yolk sac mesoderm and ultimately lead to a defect in endothelial cell migration and lack of vascular remodeling.
Paper: Endothelial cell migration during murine yolk sac vascular remodeling occurs via a Rac1 and FAK activation pathway in vivo. Josephine M. Enciso, et al. Dev Dyn. ;239(10):2570-2583. PMC2967657, F8
Pathway figure: Endothelial cell migration during murine yolk sac vascular remodeling occurs via a Rac1 and FAK activation pathway in vivo
